Curated chemical-gene interactions, Comparative Toxicogenomics Database
Organism: Caenorhabditis elegans

The compound results in increased expression of mRNA:
- chk-1 (PMID 30763314)

The compound results in increased expression of protein:
- chk-1 (PMID 30763314)

Effects on cell and tissue processes:
- the compound results in increased apoptotic process, in Germ Cells (PMID 30763314)
- CEP-1 protein affects the reaction [the compound results in increased apoptotic process], in Germ Cells (PMID 30763314)
- the compound affects diakinesis, in Oocytes, Cell Nucleus (PMID 30763314)
- the compound affects meiotic chromosome separation, in Gonads (PMID 30763314)
- the compound results in decreased meiotic DNA double-strand break processing, in Oocytes, Cell Nucleus (PMID 30763314)
- the compound affects meiotic spindle organization, in Embryo, Nonmammalian (PMID 30763314)
- the compound results in decreased oviposition (PMID 30763314)
- the compound results in increased programmed DNA elimination by chromosome breakage, in Oocytes, Cell Nucleus (PMID 30763314)

Compound: 2-(thiocyanomethylthio)benzothiazole (MeSH C104310)
